Curated chemical-gene interactions, Comparative Toxicogenomics Database
Organism: Chloris chloris

The compound results in increased expression of mRNA:
- AAK1, AARSD1, ABCA13, ABCA5, ABCA6, ABCC1, ABCC2, ABCD3, ABCD4, ABHD11, ABI1, ACADSB, ACADVL, ACAT1, ACOT1, ACOT6, ACSL1, ACTL6A, ACTN4, ACVRL1, ADAM33, ADCY1, ADGRE2, ADGRG1, ADPRS, ADSS1, ADSS1.L, AFF1, AGPAT5, AHCY, AHCY.L, AHDC1, AKAP1, AKAP9, AKT2, ALDH1A1, ALDOA, ALKBH3, ALKBH8, ALPI, ALPK3, ANAPC11, ANAPC5, ANKHD1, ANKRD22, ANKRD26, ANKRD46, ANKRD52, ANTP, AOC3, AP4M1, APBA1, APBB1IP, APEH, APOB, APOO, ARB2BP, ARHGAP39, ARHGEF1, ARHGEF25, ARHGEF4, ARHGEF40, ARL13B, ARSA, ARSK, ART1D, ASAP1, ASB16, ASPDH, ASRGL1, ATBP, ATG12, ATP2C2, ATP7A, ATP8A1, ATP9B, ATU, AVD, B3GALNT2, BACE1, BAIAP2L2, BAZ2B, BBS5, BCAS1, BCLAF1, BICDL2, BICRA, BMF, BNIP3, BORCS6, BPI, BPIFB3, BRCA1, BRF2, BRIP1, BRPF1, BTBD10, BTBD2, BUB1B, BUD13, C21ORF91, C2H1ORF56, C9ORF152, CABIN1, CACHD1, CACNA1A, CACNA1F, CACNA2D2, CACNG4, CAMK2B, CAMTA1, CAMTA2, CAND1, CAPN2, CARMIL3, CARNMT1, CAST, CAV2, CBX6, CC2D2A, CCDC14, CCDC157, CCDC162P, CCDC9, CCDC93, CCL4, CCN4, CCNQ, CCP110, CD163, CD2, CD2AP, CD69, CDAN1, CDC37L1, CDH-4, CDKAL1, CDT1, CDX1, CEBPD, CED-11, CELSR3, CENPL, CENPU, CEP128, CEP162, CEP164, CEP192, CERS2, CERS4 (PMID 24972896)
- CFAP65, CHD7, CHMP2A, CHRD, CHRNB4, CHSY1, CHT10, CIC, CISH, CLCN6, CLDN1, CLEC2I, CLIP1, CLN5, CLPTM1, CLSPN, CMAS, CNDP2, CNR2, CNTN5, COG7, COL11A1, COL-12, COL17A1, COL1A1, COL20A1, COL27A1, COL2A1, COL4A2, COL4A3, COL4A6, COL9A1, CORO7, COX15, COX16, COX2, CPA6, CPNE7, CPXM2, CREB5, CREBBP, CRELD1, CRISPLD2, CRTAP, CTC1, CTDSPL, CTDSPL2, CTNNB1, CTRC, CUTA, CXCL8, CYB5D1, CYBB, CYCE, CYP49A1, CYP4P2, DAP3, DARS1, DCAF17, DDIAS, DDIT3, DDN, DDX11, DDX18, DECR1, DEF8, DEFB4A, DEFB9, DENND1A, DEPDC1, DEPDC1A, DHCR24, DHRS7C, DHX16, DIP2A, DIP2C-AS1, DLG4, DLX1A, DMPK, DMRTA1, DMWD, DMXL2, DNAAF2, DNAH1, DNAJB6, DNAJC12, DNAJC16, DNAJC25, DNASE1L3, DNM1, DNM2, DOK2, DPY19L1, DQX1, DRC4, DRD4, DUSP12, ECD, ECE2, EGFR, EHBP1, EIF2AK4, EIF2B5, EIF5B, ELAVL2, ELOVL6, ELP1, EMC10, ENAM, ENDOU2, ENTPD1, ENTR1, ENTREP3, EP300, EPB41L5, EPPK1, EREG, ERI1, ERMP1, ERVK-10, ERVK-6, ERVPABLB-1, EVC2, F2RL2, FABP3, FAK, FAM120A, FAM161A, FAM168A, FBXL5, FBXO32, FBXO41, FER1L4, FER1L6, FGR, FHIP1B, FHL3, FILIP1, FLG, FLT3, FMO5, FNBP4, FNDC3C1, FOXD3, FOXD4, FOXI1, FOXK1, FOXO6, FPGS, FUCA1 (PMID 24972896)
- FUCA2, FUR1, FZD3, FZD6, G6PD, G6PDX, GALNS, GALR2, GANAB, GARRE1, GAS8-AS1, GBGT1, GCK, GDPD3, GFM1, GFUS, GGT5, GGT7, GHDC, GLIS3, GLO1, GLYCTK, GMPPB, GNB1L, GNMT, GNPDA2, GNPNAT1, GOLGA6L2, GORAB, GOT1, GPAA1, GPR21, GR39A, GRAMD2B, GRIK3, GRIN1, GRIP2, GTF2H1, GTF2IRD1, GTF3C3, GTPBP4, GYS2, H15, HABP2, HADHA, HADHB, HAGHL, HCK, HCN1, HCRT, HDAC10, HDGFL2, HECTD4, HERC1, HIVEP1, HNRNPA1, HOGA1, HOXC12A, HPS5, HR, HROB, HVCN1, HYAL1, ICAM5, ICE2, ID4, IDH2, IFT57, IFT74, IGDCC3, IGF2BP3, IGFALS, IGFN1, IGHG2B, IGSF10, IL17RC, IL1F10, IL1RAP, IL1RN, IL23R, IL9R, IMP3, INO80E, INPP5J, INTS15, IQGAP1, IQGAP2, IQSEC2, IRAG2, IRF2BP2, IRS2, ITGA2, ITGA5, ITPR, IVL, IX, KAT2B, KCNA5, KCNC3, KDM8, KIAA0586, KIAA1191, KIAA1549, KIAA1549L, KIF13B, KIF18A, KIF3B, KLHDC7B, KNDC1, KPRP, KRBA1, L1TD1, L2HGDH, LAMC1, LANCL1, LARGE2, LCLAT1, LELP1, LENG8, LGALS2, LGALS3, LGALS4, LHB, LITAF, LRIF1, LRP6, LRPPRC, LRRC15, LRRC4B, LRRC4C, LRRC8E, LRRIQ3, LSG1, LSM14B, LTBP2, LTBP4, LTBR, LTK, LXN, LY75, LYSMD1, MACIR, MAD, MAD1L1, MAGED1, MAGI3, MAN2B2, MAOA, MAP3K4, MAPK1IP1L (PMID 24972896)
- MAPKAPK2, MAPKAPK3, MARCHF8, MARCO, MATN2, MBOAT1, MDN1, MED16, MED25, MEGF11, METTL15, METTL25B, MGAT4A, MGLL, MGME1, MIEF2, MMRN1, MMS19, MON1B, MOV10, MRGPRB1, MRGPRB2, MRGPRD, MRPL17, MRPL45, MRPL-51, MRPL55, MRPS22, MRTFB, MTAP, MTDH, MTHFSD, MTHL1, MTMR4, MTSS1, MUC2, MUC20, MUC6, MUS81, MVP, MYADM, MYBPC3, MYLK2, MYO10, MYO15A, NAA25, NABP1, NADASE, NCAPD2, NCAPH, NCAPH2, NCF2, NCF4, NCKAP1L, NCOA6, NEK1, NEK3, NEK9, NFATC2, NFATC4, NFE2, NGRN, NHLRC2, NKAPD1, NLGN2, NLGN4X, NLRP5, NME6, NMT1, NOL6, NPC1L1, NPEPPS, NPR1, NR3C2, NR4A3, NRG, NRM, NT5DC1, NT5DC2, NT5M, NTPCR, NUCB2, NUDT12, NUMBL, NUP155, NUP205, OBSL1, ODF1, ODR4, OLIG2, OR4C16, OTOP2, P4HTM, PABPN1L, PABPN1L.L, PACC1, PAICS, PAK5, PAPSS1, PAQR7, PARK7, PCGF5, PCNT, PCSK5, PCYOX1, PDE6G, PDPK1, PDZD2, PEAK1, PER, PEX6, PEX7, PFAS, PGM2, PGR, PHACTR2, PHRF1, PIGW, PIK3AP1, PITPNM1, PITPNM2, PKM, PLA1A, PLA2G2D, PLA2G4A, PLD3, PLEC, PLEKHG4, PLEKHN1, PLEKHO2, PLPP6, PLXNA4, PM20D2, POC5, PODNL1, POLD3, POLG2, POLR1A, POMT1, POP1, POST.L, PPL, PPM1J, PPP1R12B, PPP1R13B, PPP1R13L, PPP1R37, PPP1R42, PPY, PRDM9 (PMID 24972896)
- PRKAB2, PROM2, PROS1, PRP2, PRRC1, PRRC2A, PSMD13, PTCH1, PTCHD3, PTPN23, PUS7L, PYGO, QTRT1, R3HDM1, RAB20, RAB28, RAB4B, RAD1, RAD50, RAF1, RALGAPA2, RANBP9, RAP1GAP, RCBTB1, RCBTB2, RECQL4, RELL1, RELT, RFC1, RGS14, RGS19, RIC-3, RIMBP3, RIOX1, RIPK3, RNF123, RNF186, RNF19A, RNF214, RNFT1, RNH1, ROL-6, RPAP1, RPS6KL1, RPUSD4, RRBP1, RRM2B, RRP12, RSPH1, RSPO4, RUFY2, RUNDC3A, RXRA, RXRB, S100A11, S100A9, SAAL1, SALL3, SBK1, SC5D, SCAP, SDC1, SEC24D, SEC31B, SEMA3C, SENP2, SEPTIN5, SERPINB1, SERPINE2, SETD1B, SETDB1B, SFTPD, SFXN1, SGK2, SH2D7, SH3KBP1, SH3RF1, SHANK1, SHANK3, SHF, SHISAL1, SHMT1, SKA3, SLAIN2, SLC12A7, SLC16A3, SLC17A7, SLC22A16, SLC22A6, SLC24A3, SLC25A10, SLC25A29, SLC25A6, SLC2A5, SLC30A5, SLC37A3, SLC38A8, SLC39A10, SLC39A12, SLC39A13, SLC39A3, SLC44A4, SLC66A1, SLC7A8, SLCO3A1, SMC1A, SMIM11, SNX16, SNX25, SNX9, SOWAHC, SOX2, SPAG9, SPG7, SPHK2, SPINT1, SPP1, SPRR3, SRA-32, SRI, SRL, SRPK2, SSBP2, ST7L, STAG2, STAR, STARD9, STK17B, STK19, STOM, STON1, STRIP1, STX19, STXBP5L, SYNE2, SYNGAP1, SYNRG, SYP, SZT2, TAF3, TAF6, TAF8, TAP2, TARBP2, TBC1D14, TBC1D15, TBC1D24, TCTA, TDRKH, TGFB3 (PMID 24972896)
- TGM3, TGM6, THADA, TICRR, TMC8, TMEM102, TMEM121, TMEM141, TMEM182, TMEM214, TMEM245, TMEM42, TMEM8B, TMTC1, TMTC2, TMTC4, TMUB2, TNFRSF11A, TNFRSF25, TNRC18, TOM1, TPH1, TPX2, TRAF2, TRAK1, TRIB3, TRIM32, TRIM5, TRIO, TRMT2B, TRMT5, TRPC2, TRPT1, TRPV1, TSEN15, TSPAN18, TTC4, TTLL-4, TTLL5, TTLL6, TTLL8, TTN, TUBGCP6, TUFM, TWF1, TXLNB, TYMP, UBP1, UGT1A1, UGT3, ULK1, UNC13A, UNC-41, UPF3A, UQCC5, URB1, USF3, USP16, USP28, USP44, UTP20, UTP23, VAV1, VEGFC, VEZT, VGLL4, VMO1, VPS26C, VPS35L, VPS8, VSNL1, VSTM2B, VTN, WDFY3, WDR13, WDR25, WDR4, WDR97, WFDC6A, WHT-1, WIPF1, WIPF3, WNT10B, WNT4, XPR1, XRCC1, XRCC5, XRN-2, XRRA1, YARS2, YIPF1, YIPF3, YLPM1, ZBTB20, ZBTB24, ZC3H12C, ZC3H4, ZC3H6, ZCCHC9, ZDHHC18, ZDHHC4, ZFAND6, ZFPM1, ZFY, ZFYVE9, ZIK1, ZMYND12, ZNF142, ZNF23, ZNF239, ZNF334, ZNF397, ZNF572, ZNF652, ZNF678, ZNF689, ZNF696, ZNF770, ZSCAN10, ZSWIM7, ZSWIM8 (PMID 24972896)

The compound results in decreased expression of mRNA:
- ABCB9, ABCD2, ABHD2, ACP6, ADAM15, ADCY7, ADD3, ADGRA2, ADRB3, AFG2B, AIG1, AKR1B1, ALDH18A1, ALDH1L2, ALOX12B, ALOX15B, ALOXE3, AMD1, ANKDD1A, ANKDD1B, ANKRD10, ANTXR2, ANXA2, AOX1, AP1AR, APOBEC1, APOBEC2, APOLD1, APPL2, ARHGAP15, ARHGEF7, ARL5C, ARL9, ASAP2, ATAD2B, ATP1B2, ATP2B1, ATP2B2, ATP2B3, ATXN1, AURKB, B3GALNT2, B4GALT3, BABAM2, BBS10, BBS9, BBX, BMP2K, BMS1, BPHL, C1ORF159, C1QA, C1QB, CAD87A, CADM3, CADN, CAMSAP1, CAMSAP3, CANX, CAP1, CARMIL2, CASKIN1, CAVIN1, CBY1, CCDC30, CCR4, CCT6A, CD180, CD247, CD3D, CD3E, CD3G, CD40LG, CD74, CD93, CDC25B, CDCA3, CDK5RAP2, CENPP, CEP57, CFH, CFHR3, CHD9, CIB2, CKMT1, CLEC14A, CLGN, CLIP4, CLSTN1, CMBL, COL16A1, COL5A1, COL8A2, COX1, CPNA-5, CPTP, CRHR1, CRIP1, CRLF2, CRY1, CRY2, CRYBB2, CRYBG3, CSTA, CTAGE1, CTBP2, CTSS, CXCR4, CYP17A1, CYP2J2, DAPK2, DAZAP2, DBR1, DDC, DDHD1, DEFB1, DGKQ, DGLUCY, DHX37, DNAH9, DNAJB13, DNTTIP1, DOCK10, DOP1B, DRAM1, DUSP23, EAF, EFR3A, EIF2AK1, EIF3A, EMB, ENTPD8, ESF1, ETHE1, ETS2, FAAP24, FAM171A2, FAM76B, FEZ1, FGD6, FGFR4, FGL2, FLNA, FRMD6-AS1, GALK1, GATA2, GCFC2, GFOD2, GFOD3P, GLB1 (PMID 24972896)
- GLTP, GNG2, GPBP1, GPD2, GPHN, GPNMB, GPR183, GPX4, GRHPR, GTF2H4, GYS1, GZMA, H1-01, HACL2, HDAC7, HDC, HDHD5, HECA, HERC4, HES1.L, HK1, HLA-DRB1, HMBOX1, HMGB3, HMOX1, HNRNPLL, HPCAL4, HPD, HRH3, HSP90AA1, HSPH1, HTRA1, IGFBP4, IGFBP7, IGSF3, IL16, IL17C, IL1RL1, ILF3, INPP4B, INPP5B, INSIG1, ITGA4, JCHAIN, KCNA3, KCNH2, KCNH4, KCNK5, KDM2B, KIAA1755, KIF13A, KIF2A, KLHL5, KLHL6, KMT2B, KNL1, KRTAP10-7, KSH, KSR1, LAMA1, LAMB1, LAMB2, LARP1B, LGALS1, LHFPL1, LIN37, LIPE, LRGUK, LRRC49, LY6H, LYZ, MAGIX, MAMSTR, MAP3K1, MAP4K4, MAP7D3, MAPT, MAST4, MASTL, MAT1A, MBNL2, MCMDC2, MECP2, MED23, MEIS2, MFSD11, MIB2, MICAL2, MIDN, MIPOL1, MMD, MMP9, MOCS1, MTBP, MTHFD1L, MTOR, MTSS2, MTURN, MX, MYO19, MYRF, NAB1, NCAPH2, NCOA1, NCOA2, NET1, NFKB2, NHERF4, NID2, NME9, NOS1AP, NOTCH1, NPHP3, NSUN4, NUDT7, OIT3, OPHN1, OPN1LW, P2RY8, P4HA2, PAK1, PALMD, PANK1, PEBP4, PGBD3, PGGHG, PGPEP1, PHLDB2, PIEZO1, PLAAT1, PLBD2, PLEK2, PODN, POLI, POLR1C, POU2F2, POU3F2, PPARD, PPCDC, PPP5C, PRC1, PRKAG2, PRKCSH, PRKCZ, PRMT5, PRR14, PRSS12, PSME4, PSPH, PTGR1 (PMID 24972896)
- PTPN21, PTPN7, PURG, PUS1, PUSL1, PWWP2A, PYM1, QDPR, RASL12, RASSF8, RBMX, RENBP, RERE, RETSAT, RFC4, RFX3, RGS17, RHPN2, RIMKLB, RNASE2, ROCK1, RPP25L, RPS27, RPTOR, RRAD, RRP1B, RTN4, SATB1, SBK2, SBSPON, SCAI, SCAMP1, SCUBE3, SCYL2, SEMA4A, SEMA4C, SEMA5A, SEPTIN11, SEPTIN2, SERINC5, SERPINB12, SERPINF2, SETD4, SGIP1, SHISA7, SHMT2, SIAE, SIK2, SIX5, SKD, SLC10A7, SLC16A5, SLC22A18, SLC25A12, SLC26A2, SLC26A5, SLC30A4, SLC30A7, SLC35E2, SLC38A2, SLC39A4, SLC44A5A, SLC4A11, SLC7A5, SLF2, SMARCA4, SMC4, SMOC1, SMURF2, SNAP47, SPATA22, SPATA2L, STARD8, STAT4, STON2, STT3B, SUGP1, SVEP1, SWS, SYNE1, TAAR7E, TACC1, TARBP1, TBC1D1, TCP1, TCRA, TEX35, THYN1, TIPARP, TLCD2, TLN2, TMEFF2, TMEM100, TMEM164, TMEM273, TMEM65, TNFRSF21, TNFRSF4, TNFSF13B, TNIK, TNN, TOP3B, TOR1AIP2, TOR4A, TRAM2, TRANK1, TRIM2, TRIM36, TRIM47, TRIM54, TRMT44, TRMU, TRPM7, TSGA10IP, TTC38, TTC5, TTLL12, TTYH3, TUBB6, TUBGCP3, TXNDC11, UACA, UBE2T, USP18, USP22, USP34, USP37, VWDE, WDR11, WDR-23, WDR35, WDR76, WDR77, WDR86, WDR90, WNK1, WWC1, XYLT1, YWHAH, ZBTB38, ZBTB49, ZFYVE28, ZHX1, ZNF423, ZNHIT6, ZNRF3 (PMID 24972896)

The compound affects the expression of mRNA:
- ADAMTS13, AGTPBP1, APBB1, ARHGEF2, ARHGEF39, C1QC, C3, CEP63, COL1A2, COL4A5, ERV3-1, ESYT1, GEMIN5, IL7R, INPP5D, IPO9, KIDINS220, KMT2A, L3MBTL1, L3MBTL2, LRCH3, LRRK2, MED14, MEGF6, OSA, PPP1R10, RNASEL, RUNX1, SERPINB10, SHPRH, SOBP, SSPOP, TF, USP31 (PMID 24972896)

Compound: lipopolysaccharide, E coli O55-B5 (MeSH C482199)
